Arachidonate metabolism

Organism: Homo sapiens
Source: Reactome R-HSA-2142753; GO: arachidonate metabolic process (GO:0019369)

Part of: Fatty acid metabolism
Sub-pathways:
- Synthesis of (16-20)-hydroxyeicosatetraenoic acids (HETE)
- Synthesis of 5-eicosatetraenoic acids
- Synthesis of Leukotrienes (LT) and Eoxins (EX)
- Synthesis of epoxy (EET) and dihydroxyeicosatrienoic acids (DHET)
- Synthesis of 15-eicosatetraenoic acid derivatives
- Synthesis of Prostaglandins (PG) and Thromboxanes (TX)
- Synthesis of 12-eicosatetraenoic acid derivatives
- Synthesis of Hepoxilins (HX) and Trioxilins (TrX)

Eicosanoids, oxygenated, 20-carbon fatty acids, are autocrine and paracrine signaling molecules that modulate physiological processes including pain, fever, inflammation, blood clot formation, smooth muscle contraction and relaxation, and the release of gastric acid. Eicosanoids are synthesized in humans primarily from arachidonate (all-cis 5,8,11,14-eicosatetraenoate) that is released from membrane phospholipids. Once released, arachidonate is acted on by prostaglandin G/H synthases (PTGS, also known as cyclooxygenases (COX)) to form prostaglandins and thromboxanes, by arachidonate lipoxygenases (ALOX) to form leukotrienes, epoxygenases (cytochrome P450s and epoxide hydrolase) to form epoxides such as 15-eicosatetraenoic acids, and omega-hydrolases (cytochrome P450s) to form hydroxyeicosatetraenoates (Buczynski et al. 2009, Vance & Vance 2008).
Levels of free arachidonate in the cell are normally very low so the rate of synthesis of eicosanoids is determined primarily by the activity of phospholipase A2, which mediates phospholipid cleavage to generate free arachidonate. The enzymes involved in arachidonate metabolism are typically constitutively expressed so the subset of these enzymes expressed by a cell determines the range of eicosanoids it can synthesize.
Eicosanoids are unstable, undergoing conversion to inactive forms with half-times under physiological conditions of seconds or minutes. Many of these reactions appear to be spontaneous.
References, PMID: 19244215

Steps, following the curated links (steps without a link are placed after those that make their inputs):

1. PLA2G4A (cPLA2) hydrolyzes phosphatidylcholine
Once associated with the endoplasmic reticulum membrane, PLA2G4A (cPLA2) hydrolyzes phosphatidylcholine to produce arachidonate (AA), a precursor to inflammatory mediators. While several phospholipases can catalyze this reaction in cells overexpressing the enzymes, PLA2G4A is the major enzyme that catalyzes it in vivo (Reed et al. 2011). At the same time, possible physiological roles have been described for soluble phospholipases (sPLA) in the mobilization of arachidonate in some cell types or under some physiological conditions (Murakami et al. 2011).
Reaction: AA-PC [endoplasmic reticulum membrane] + H2O [cytosol] => LysoPtdCho [endoplasmic reticulum membrane] + AA [cytosol] + H+ [cytosol]
Enzyme or catalyst: Active PLA2:phosphatidylcholine [endoplasmic reticulum membrane], A2-type glycerophospholipase activity (EC 3.1.1.4)
Where:
  AA-PC = 1-acyl-2-arachidonoyl-sn-glycero-3-phosphocholine
  LysoPtdCho = 1-O-acyl-sn-glycero-3-phosphocholine
  AA = arachidonate
  Active PLA2:phosphatidylcholine = complex of Ca2+, p-S505,S727-PLA2G4A, PC
  p-S505,S727-PLA2G4A: with O-phospho-L-serine at 505, O-phospho-L-serine at 727
  PC = 1,2-diacyl-sn-glycero-3-phosphocholine
References, PMID: 21247147, 21746768
Follows, from another pathway: Phospho-cPLA2 translocates to membranes when intracellular calcium levels increase (in phospho-PLA2 pathway)
Leads to: step 2
Leads on, in another pathway, to: Arachidonate is hydroxylated to 17-HETE by CYP(1) (in Synthesis of (16-20)-hydroxyeicosatetraenoic acids (HETE)); Arachidonate is hydroxylated to 18-HETE by CYP(1) (in Synthesis of (16-20)-hydroxyeicosatetraenoic acids (HETE)); Arachidonate oxidised to PGG2 (in Synthesis of Prostaglandins (PG) and Thromboxanes (TX)); Arachidonate is hydroxylated to 19-HETE by CYP(2) (in Synthesis of (16-20)-hydroxyeicosatetraenoic acids (HETE)); Arachidonate is hydroxylated to 16-HETE by CYP(1) (in Synthesis of (16-20)-hydroxyeicosatetraenoic acids (HETE)); Arachidonate is hydroxylated to 20-HETE by CYP(3) (in Synthesis of (16-20)-hydroxyeicosatetraenoic acids (HETE))

2. SLC27A1 transports arachidonate across the ER membrane
Cytosolic arachidonate (AA) released by phospholipases is transported across the ER membrane by SLC27A1, providing input for eicosanoid synthetic reactions in the endoplasmic reticulum lumen as well as the cytosol. Human SLC27A1 has not been characterized experimentally; its subcellular location (Garcia-Martinez et al. 2005) and transporter activity (Shaffer and Lodish 1994) are inferred from the properties of the homologous mouse protein.
Reaction: AA [endoplasmic reticulum lumen] => AA [cytosol]
Enzyme or catalyst: SLC27A1 [endoplasmic reticulum membrane], icosanoid transmembrane transporter activity
References, PMID: 15897321, 7954810, 6810878
Leads on, in another pathway, to: Arachidonate is epoxidated to 8,9-EET by CYP(5) (in Synthesis of epoxy (EET) and dihydroxyeicosatrienoic acids (DHET)); Arachidonate is oxidised to 15S-HpETE by ALOX15/15B (in Synthesis of 15-eicosatetraenoic acid derivatives); Arachidonate is oxidised to 12S-HpETE by ALOX12/15 (in Synthesis of 12-eicosatetraenoic acid derivatives); Oxidation of arachidonic acid to 5-HpETE (in Synthesis of Leukotrienes (LT) and Eoxins (EX)); Arachidonate is converted to 12-oxoETE by ALOX12 (in Synthesis of 12-eicosatetraenoic acid derivatives); Arachidonate is converted to HXA3/B3 by ALOX12 (in Synthesis of Hepoxilins (HX) and Trioxilins (TrX)); Arachidonate is epoxidated to 14,15-EET by CYP(5) (in Synthesis of epoxy (EET) and dihydroxyeicosatrienoic acids (DHET)); Arachidonate is epoxidated to 5,6-EET by CYP(4) (in Synthesis of epoxy (EET) and dihydroxyeicosatrienoic acids (DHET)); Arachidonate is oxidised to 15R-HETE by Acetyl-PTGS2 (in Synthesis of 15-eicosatetraenoic acid derivatives); Arachidonate is epoxidated to 11,12-EET by CYP(5) (in Synthesis of epoxy (EET) and dihydroxyeicosatrienoic acids (DHET)); Arachidonate is oxidised to 12R-HpETE by ALOX12B (in Synthesis of 12-eicosatetraenoic acid derivatives)

3. FAAH hydrolyses AEA to AA and ETA
Fatty acid amides are a class of lipid transmitters that include the endogenous cannabinoid anandamide (AEA) and the sleep-inducing chemical oleamide. The magnitude and duration of their signalling are controlled by enzymatic hydrolysis mediated by fatty-acid amide hydrolases 1 and 2 (FAAH, H2). Hydrolysis of AEA is described here (Wei et al. 2006). FAAH is localised to the ER membrane whereas FAAH2 is localised to lipid droplets (Kaczocha et al. 2010).
Reaction: AEA + H2O => AA + ETA
Location: cytosol
Enzyme or catalyst: FAAH [endoplasmic reticulum membrane], fatty acid amide hydrolase activity (EC 3.5.1.99)
Where:
  AEA = anandamide
  ETA = ethanolaminium(1+)
References, PMID: 17015445, 19926788

4. AWAT1 transfers acyl group from acyl-CoA to ARACOH, forming wax esters
Arachidyl alcohol (ARACOH) is straight-chain fatty alcohol of C20 length used as an emollient in cosmetics. Esterification of alcohols with fatty acids represents the formation of both storage and cytoprotective molecules in the body. Overproduction of these esters is associated with several disease pathologies, including atherosclerosis and obesity. The ER membrane-associated acyl-CoA wax alcohol acyltransferase 1 (AWAT1) mediates the esterification of its preferred substrate ARACOH (Turkish et al. 2005).
Reaction: ARACOH + Acyl-CoA => CoA-SH + wax ester
Location: endoplasmic reticulum lumen
Enzyme or catalyst: AWAT1 [endoplasmic reticulum membrane], long-chain-alcohol O-fatty-acyltransferase activity (EC 2.3.1.75)
Where:
  ARACOH = icosan-1-ol
  CoA-SH = coenzyme A(4-)
References, PMID: 15671038

5. FAAH2 hydrolyses AEA to AA and ETA
Fatty acid amides are a class of lipid transmitters that include the endogenous cannabinoid anandamide (AEA) and the sleep-inducing chemical oleamide. The magnitude and duration of their signalling are controlled by enzymatic hydrolysis mediated by fatty-acid amide hydrolases 1 and 2 (FAAH, H2). Hydrolysis of AEA is described here (Wei et al. 2006). FAAH is localised to the ER membrane whereas FAAH2 is localised to lipid droplets (Kaczocha et al. 2010).
Reaction: AEA + H2O => ETA + AA
Location: lipid droplet
Enzyme or catalyst: FAAH2, fatty acid amide hydrolase activity (EC 3.5.1.99)
References, PMID: 17015445, 19926788

Genes (sub-pathways included) (59): ABCC1, AKR1C3, ALOX12, ALOX12B, ALOX15, ALOX15B, ALOX5, ALOX5AP, ALOXE3, AWAT1, CBR1, CYP1A1, CYP1A2, CYP1B1, CYP2C19, CYP2C8, CYP2C9, CYP2J2, CYP2U1, CYP4A11, CYP4A22, CYP4B1, CYP4F11, CYP4F2, CYP4F22, CYP4F3, CYP4F8, CYP8B1, DPEP1, DPEP2, EPHX2, FAAH, FAAH2, GGT1, GGT5, GPX1, GPX2, GPX4, HPGD, HPGDS, LTA4H, LTC4S, MAPKAPK2, PLA2G4A, PON1, PON2, PON3, PRXL2B, PTGDS, PTGES, PTGES2, PTGES3, PTGIS, PTGR1, PTGR2, PTGS1, PTGS2, SLC27A1, TBXAS1